Cortex, ears
Zea mays, GreenCells

Tissue: ears

Published markers (2):
- Zm00001d002347:  -; https://doi.org/10.1016/j.devcel.2020.12.015
- Zm00001d045667:  -; https://doi.org/10.1016/j.devcel.2020.12.015
